A glycan

[Properties]
- Mass: 2477.3
- Composition: (Gal)5 (GlcNAc)5 (LFuc)1 (Man)3

Name of this glycan: (Gal)5 (GlcNAc)5 (LFuc)1 (Man)3
KEGG glycan G03869

[Cross-references]
- CCSD
- GlyTouCan: G03207XQ
- JCGGDB: JCGG-STR010518
